Organism: Homo sapiens
Source: CORUM
Cell line: HEK293 cells
Purification: anti tag coimmunoprecipitation
Reference: PMID 24068615

Subunits (2):
- NHLRC1 (NHL repeat containing E3 ubiquitin protein ligase 1): E3 ubiquitin-protein ligase NHLRC1
- EPM2A (EPM2A glucan phosphatase, laforin): Laforin

Complex: EPM2A-NHLRC1 complex
Polyglucosan body (PB) formation is led by glycogen synthase (GS1). PBs degradation requires a protein assembly consisting of at least four key enzymes: laforin and malin in a complex, and the glycogenolytic enzymes, glycogen debranching enzyme 1 (AGL1) and brain isoform glycogen phosphorylase (GPBB).
Synonyms: Laforin-malin complex
Functions: cytoplasm; glycogen catabolic process; positive regulation of protein ubiquitination; positive regulation of proteasomal protein catabolic process
Disease: In Lafora disease, the deficiency of either EPM2A or NHLRC1 causes massive accumulation of less-branched glycogen inclusions, known as Lafora bodies, also called polyglucosan bodies.
